Semidione (cpd12695) in ModelSEED biochemistry

Synonyms: 8'-(3",4"-dihydroxy-5"-alkenyl)phenyl-3-[9'E,11'E,13'Z-pentadecatrienyl]catechol; Benzosemiquinone; Semiquinone; Semiquinone radical; semiquinone; urushiol quinone; urushiol-quinone

KEGG C05309

Formed in:
- NADPH + H+ + Chinone <=> NADP + Semidione (rxn06159, EC 1.6.5.5)
- NADPH + H+ + 2 Chinone <=> NADP + 2 Semidione (rxn14119, EC 1.6.5.5)
- O2 + 4 Benzenediol <=> 2 H2O + 4 Semidione (rxn14241, EC 1.10.3.2)
- 2 Urushiol III <=> 3 H2 + Semidione (rxn28422, EC 1.10.3.-)
- O2 + 4 Catechol <=> 4 Semidione (rxn30723)
- O2 + 4 Catechol <=> 2 H2O + 4 Semidione (rxn39258)
- NADPH + H+ + 2 C15602 <=> NADP + 2 Semidione (rxn39335)
Consumed in:
- Urushiol III + 3 H2 + Semidione <=> oligomeric urushiol (rxn28423, EC 1.10.3.-)